Parathyroid hormone-related peptide (1-36)
Type: small molecule
Organism: Homo sapiens
Identifier: CHEBI:80274

Targets:
Parathyroid hormone-related peptide (1-36) (small molecule) up-regulates the activity of PTH1R by chemical activation. PMID 31160049